NEAT1 (nuclear paraspeckle assembly transcript 1)
Homo sapiens, OmniPath curated lncRNA targets

Targets, direction not stated (10):
- PSPC1 (paraspeckle component 1): LncRNADisease, lncrnadb; PMID 19720872, 20951849, 19217333
- SETDB1 (SET domain bifurcated histone lysine methyltransferase 1): lncrnadb; PMID 21874018
- RNF2 (ring finger protein 2): lncrnadb; PMID 21874018
- APH1A (aph-1A gamma-secretase subunit): LncRNADisease, lncrnadb; PMID 21444682, 19188602
- KDM5B (lysine demethylase 5B): lncrnadb; PMID 21874018
- EPAS1 (endothelial PAS domain protein 1): ncRDeathDB; PMID 25417700
- IGFBP7 (insulin like growth factor binding protein 7): LncRNADisease, lncrnadb; PMID 21444682, 19188602
- SUV39H1 (SUV39H1 histone lysine methyltransferase): lncrnadb; PMID 21874018
- NONO (non-POU domain containing octamer binding): lncrnadb; PMID 19106332
- SFPQ (splicing factor proline and glutamine rich): LncRNADisease, lncrnadb; PMID 21444682, 19188602
